# 1-Methoxypyrene-6,7-oxide <=> 1-Hydroxy-6-methoxypyrene
KEGG reaction R09179

[Equation]
1-Methoxypyrene-6,7-oxide <=> 1-Hydroxy-6-methoxypyrene

[Compounds]
1-Hydroxy-6-methoxypyrene (C18261, C17H12O2)
1-Methoxypyrene-6,7-oxide (C18262, C17H12O2)

[Substrate-product pairs]
1-Hydroxy-6-methoxypyrene / 1-Methoxypyrene-6,7-oxide (RC01446)

[Pathways]
Polycyclic aromatic hydrocarbon degradation (map00624)
Microbial metabolism in diverse environments (map01120)

[Comment]
non-enzymatic
